# Antigen Processing and Presentation

Organism: Homo sapiens
Source: ImmPort immune gene lists

Genes (146):
- ADRM1 (ADRM1 26S proteasome ubiquitin receptor)
- AP3B1 (adaptor related protein complex 3 subunit beta 1)
- AZGP1 (alpha-2-glycoprotein 1, zinc-binding)
- B2M (beta-2-microglobulin)
- CALR (calreticulin)
- CANX (calnexin)
- CD1A (CD1a molecule)
- CD1B (CD1b molecule)
- CD1C (CD1c molecule)
- CD1D (CD1d molecule)
- CD1E (CD1e molecule)
- CD209 (CD209 molecule)
- CD4 (CD4 molecule)
- CD74 (CD74 molecule)
- CD8A (CD8 subunit alpha)
- CD8B (CD8 subunit beta)
- CIITA (class II major histocompatibility complex transactivator)
- CLEC4M (C-type lectin domain family 4 member M)
- CREB1 (cAMP responsive element binding protein 1)
- CTSB (cathepsin B)
- CTSE (cathepsin E)
- CTSL (cathepsin L)
- CTSS (cathepsin S)
- ECPAS (Ecm29 proteasome adaptor and scaffold)
- ERAP1 (endoplasmic reticulum aminopeptidase 1)
- ERAP2 (endoplasmic reticulum aminopeptidase 2)
- FCER1G (Fc epsilon receptor Ig)
- FCGRT (Fc gamma receptor and transporter)
- HFE (homeostatic iron regulator)
- HLA-A (major histocompatibility complex, class I, A)
- HLA-B (major histocompatibility complex, class I, B)
- HLA-C (major histocompatibility complex, class I, C)
- HLA-DMA (major histocompatibility complex, class II, DM alpha)
- HLA-DMB (major histocompatibility complex, class II, DM beta)
- HLA-DOA (major histocompatibility complex, class II, DO alpha)
- HLA-DOB (major histocompatibility complex, class II, DO beta)
- HLA-DPA1 (major histocompatibility complex, class II, DP alpha 1)
- HLA-DPB1 (major histocompatibility complex, class II, DP beta 1)
- HLA-DQA1 (major histocompatibility complex, class II, DQ alpha 1)
- HLA-DQA2 (major histocompatibility complex, class II, DQ alpha 2)
- HLA-DQB1 (major histocompatibility complex, class II, DQ beta 1)
- HLA-DRA (major histocompatibility complex, class II, DR alpha)
- HLA-DRB1 (major histocompatibility complex, class II, DR beta 1)
- HLA-DRB3 (major histocompatibility complex, class II, DR beta 3)
- HLA-DRB4 (major histocompatibility complex, class II, DR beta 4)
- HLA-DRB5 (major histocompatibility complex, class II, DR beta 5)
- HLA-E (major histocompatibility complex, class I, E)
- HLA-F (major histocompatibility complex, class I, F)
- HLA-G (major histocompatibility complex, class I, G)
- HLA-H (major histocompatibility complex, class I, H (pseudogene))
- HSP90AA1 (heat shock protein 90 alpha family class A member 1)
- HSP90AB1 (heat shock protein 90 alpha family class B member 1)
- HSPA1A (heat shock protein family A (Hsp70) member 1A)
- HSPA1B (heat shock protein family A (Hsp70) member 1B)
- HSPA1L (heat shock protein family A (Hsp70) member 1 like)
- HSPA2 (heat shock protein family A (Hsp70) member 2)
- HSPA4 (heat shock protein family A (Hsp70) member 4)
- HSPA5 (heat shock protein family A (Hsp70) member 5)
- HSPA6 (heat shock protein family A (Hsp70) member 6)
- HSPA8 (heat shock protein family A (Hsp70) member 8)
- ICAM1 (intercellular adhesion molecule 1)
- IFI30 (IFI30 lysosomal thiol reductase)
- IFNA1 (interferon alpha 1)
- IFNA10 (interferon alpha 10)
- IFNA13 (interferon alpha 13)
- IFNA14 (interferon alpha 14)
- IFNA16 (interferon alpha 16)
- IFNA17 (interferon alpha 17)
- IFNA2 (interferon alpha 2)
- IFNA21 (interferon alpha 21)
- IFNA4 (interferon alpha 4)
- IFNA5 (interferon alpha 5)
- IFNA6 (interferon alpha 6)
- IFNA7 (interferon alpha 7)
- IFNA8 (interferon alpha 8)
- IFNG (interferon gamma)
- KIR2DL1 (killer cell immunoglobulin like receptor, two Ig domains and long cytoplasmic tail 1)
- KIR2DL2 (killer cell immunoglobulin like receptor, two Ig domains and long cytoplasmic tail 2)
- KIR2DL3 (killer cell immunoglobulin like receptor, two Ig domains and long cytoplasmic tail 3)
- KIR2DL4 (killer cell immunoglobulin like receptor, two Ig domains and long cytoplasmic tail 4)
- KIR2DL5A (killer cell immunoglobulin like receptor, two Ig domains and long cytoplasmic tail 5A)
- KIR2DS1 (killer cell immunoglobulin like receptor, two Ig domains and short cytoplasmic tail 1)
- KIR2DS3 (killer cell immunoglobulin like receptor, two Ig domains and short cytoplasmic tail 3)
- KIR2DS4 (killer cell immunoglobulin like receptor, two Ig domains and short cytoplasmic tail 4 (gene/pseudogene))
- KIR2DS5 (killer cell immunoglobulin like receptor, two Ig domains and short cytoplasmic tail 5)
- KIR3DL1 (killer cell immunoglobulin like receptor, three Ig domains and long cytoplasmic tail 1)
- KIR3DL2 (killer cell immunoglobulin like receptor, three Ig domains and long cytoplasmic tail 2)
- KIR3DL3 (killer cell immunoglobulin like receptor, three Ig domains and long cytoplasmic tail 3)
- KLRC1 (killer cell lectin like receptor C1)
- KLRC2 (killer cell lectin like receptor C2)
- KLRC3 (killer cell lectin like receptor C3)
- KLRC4 (killer cell lectin like receptor C4)
- KLRD1 (killer cell lectin like receptor D1)
- LGMN (legumain)
- LTA (lymphotoxin alpha)
- MICA (MHC class I polypeptide-related sequence A)
- MICB (MHC class I polypeptide-related sequence B)
- MR1 (major histocompatibility complex, class I-related)
- NFYA (nuclear transcription factor Y subunit alpha)
- NFYB (nuclear transcription factor Y subunit beta)
- NFYC (nuclear transcription factor Y subunit gamma)
- PDIA2 (protein disulfide isomerase family A member 2)
- PDIA3 (protein disulfide isomerase family A member 3)
- PROCR (protein C receptor)
- PSMB8 (proteasome 20S subunit beta 8)
- PSMC1 (proteasome 26S subunit, ATPase 1)
- PSMC2 (proteasome 26S subunit, ATPase 2)
- PSMC3 (proteasome 26S subunit, ATPase 3)
- PSMC4 (proteasome 26S subunit, ATPase 4)
- PSMC5 (proteasome 26S subunit, ATPase 5)
- PSMC6 (proteasome 26S subunit, ATPase 6)
- PSMD1 (proteasome 26S subunit, non-ATPase 1)
- PSMD10 (proteasome 26S subunit, non-ATPase 10)
- PSMD11 (proteasome 26S subunit, non-ATPase 11)
- PSMD13 (proteasome 26S subunit, non-ATPase 13)
- PSMD14 (proteasome 26S subunit, non-ATPase 14)
- PSMD2 (proteasome 26S subunit ubiquitin receptor, non-ATPase 2)
- PSMD3 (proteasome 26S subunit, non-ATPase 3)
- PSMD4 (proteasome 26S subunit ubiquitin receptor, non-ATPase 4)
- PSMD5 (proteasome 26S subunit, non-ATPase 5)
- PSMD6 (proteasome 26S subunit, non-ATPase 6)
- PSMD7 (proteasome 26S subunit, non-ATPase 7)
- PSMD8 (proteasome 26S subunit, non-ATPase 8)
- PSME1 (proteasome activator subunit 1)
- PSME2 (proteasome activator subunit 2)
- PSME3 (proteasome activator subunit 3)
- RAET1E (retinoic acid early transcript 1E)
- RAET1G (retinoic acid early transcript 1G)
- RAET1L (retinoic acid early transcript 1L)
- RELB (RELB proto-oncogene, NF-kB subunit)
- RFX5 (regulatory factor X5)
- RFXANK (regulatory factor X associated ankyrin containing protein)
- RFXAP (regulatory factor X associated protein)
- SEM1 (SEM1 26S proteasome subunit)
- SLC10A2 (solute carrier family 10 member 2)
- TAP1 (transporter 1, ATP binding cassette subfamily B member)
- TAP2 (transporter 2, ATP binding cassette subfamily B member)
- TAPBP (TAP binding protein)
- TAPBPL (TAP binding protein like)
- THBS1 (thrombospondin 1)
- TRPC4AP (transient receptor potential cation channel subfamily C member 4 associated protein)
- UBR1 (ubiquitin protein ligase E3 component n-recognin 1)
- UBXN1 (UBX domain protein 1)
- ULBP1 (UL16 binding protein 1)
- ULBP2 (UL16 binding protein 2)
- ULBP3 (UL16 binding protein 3)
